Reaction: Chondroitin 4-sulfate <-> n 4-Deoxy-beta-D-gluc-4-enuronosyl-(1,3)-N-acetyl-D-galactosamine 4-sulfate (SABIO-RK)

Also curated for: Bacteroides thetaiotaomicron EC 4.2.2.21 chondroitin-sulfate-ABC exolyase (PMID 18227125); Bacteroides thetaiotaomicron EC 4.2.2.21 chondroitin-sulfate-ABC exolyase (PMID 18512954).